Relations of Homo sapiens OR7E14P in Comparative Toxicogenomics Database, through Pathway Commons

OR7E14P is affected by fenofibrate [PMID 25572481]; methylisothiazolinone [PMID 31629900].